ITGA5-ITGB3-SHC complex
Organism: Bos taurus
Source: CORUM 5.0

Subunits:
ITGA5
ITGB3
SHC1